Organism: Desulfitobacterium hafniense (strain DSM 10664 / DCB-2)

Member: Acyl carrier protein, gene acpP (Dhaf_3816), UniProt B8FRS2
  Location: Cytoplasm
  Function: Carrier of the growing fatty acid chain in fatty acid biosynthesis.
  Evidence for the pathway: by sequence model
Member: Beta-ketoacyl-[acyl-carrier-protein] synthase III, gene fabH (Dhaf_3820), UniProt B8FRS6, EC 2.3.1.180
  malonyl-[ACP] + acetyl-CoA + H(+) = 3-oxobutanoyl-[ACP] + CO2 + CoA [RHEA:12080]
  Location: Cytoplasm
  Function: Catalyzes the condensation reaction of fatty acid synthesis by the addition to an acyl acceptor of two carbons from malonyl-ACP. Catalyzes the first condensation reaction which initiates fatty acid synthesis and may therefore play a role in governing the total rate of fatty acid production. Possesses both acetoacetyl-ACP synthase and acetyl transacylase activities. Its substrate specificity determines the biosynthesis of branched-chain and/or straight-chain of fatty acids.
  Evidence for the pathway: by sequence model

Pathway: fatty acid biosynthesis (lipid metabolism) in Desulfitobacterium hafniense (strain DSM 10664 / DCB-2).
